# References for The Two Tunnel Gated C-terminal Processing Protease (CTP) Family (TC 9.B.174)

Ding D., Salvi R. and Roth JA. (2014). Cellular localization and developmental changes of the different isoforms of divalent metal transporter 1 (DMT1) in the inner ear of rats. Biometals. 27(1):125-34.
Mastny, M., A. Heuck, R. Kurzbauer, A. Heiduk, P. Boisguerin, R. Volkmer, M. Ehrmann, C.D. Rodrigues, D.Z. Rudner, and T. Clausen. (2013). CtpB assembles a gated protease tunnel regulating cell-cell signaling during spore formation in Bacillus subtilis. Cell 155: 647-658.
Miljkovic, M., G. Uzelac, N. Mirkovic, G. Devescovi, D.B. Diep, V. Venturi, and M. Kojic. (2016). LsbB bacteriocin interacts with the third transmembrane domain of the YvjB receptor. Appl. Environ. Microbiol. [Epub: Ahead of Print]
Singh, S.K., S. Parveen, L. SaiSree, and M. Reddy. (2015). Regulated proteolysis of a cross-link-specific peptidoglycan hydrolase contributes to bacterial morphogenesis. Proc. Natl. Acad. Sci. USA 112: 10956-10961.